Relations of Homo sapiens MIR3179-3 in Comparative Toxicogenomics Database, through Pathway Commons

MIR3179-3 is affected by sodium arsenite [PMID 25879800]; testosterone [PMID 33359661].